Relations of Homo sapiens SNORD115-15 in Comparative Toxicogenomics Database, through Pathway Commons

SNORD115-15 is affected by Arsenic [PMID 25304211]; aflatoxin B1 [PMID 27153756].